Kinetic measurements of one enzymatic reaction
Paracoccus denitrificans: methylamine dehydrogenase (amicyanin) (EC 1.4.9.1).
  - forward direction; rate law Michaelis-Menten; recombinant; pH 7.5, 30 °C; kcat 17 ± 3 s^-1, concentration(Acceptor) 0.0048 M, concentration(Acceptor) 0.00017 M, concentration(unknown compound) 1.6e-08 M, Km(1,6-Diaminohexane) 0.00072 ± 8.3e-05 M

Reaction: H2O + Acceptor + 1,6-Diaminohexane <-> NH3 + Reduced acceptor + 6-Aminohexanal (SABIO-RK)